(3,4-Dimethoxyphenyl)methanol
KEGG compound C21420
Also called: Veratryl alcohol; 3,4-Dimethoxybenzyl alcohol

## Properties
Formula: C9H12O3
Exact mass: 168.0786
Mol weight: 168.19

## Reactions
2 (3,4-Dimethoxyphenyl)methanol + Hydrogen peroxide <=> 2 (3,4-Dimethoxyphenyl)methanol radical + 2 H2O (R11502, EC 1.11.1.14)

## Cross-references
CAS: 93-03-8
PubChem: 328082963
PDB-CCD: VOH[PDBj]
